Reaction: acetyl-CoA:itaconate CoA-transferase
KEGG reaction R10600

[Equation]
Acetyl-CoA + Itaconate <=> Acetate + Itaconyl-CoA

[Compounds]
  Acetyl-CoA (C00024, C23H38N7O17P3S)
  Acetate (C00033, C2H4O2)
  Itaconate (C00490, C5H6O4)
  Itaconyl-CoA (C00531, C26H40N7O19P3S)

[Substrate-product pairs]
  Acetyl-CoA / Acetate (RC00012)
  Itaconate / Itaconyl-CoA (RC00014)

[Enzymes]
  (EC 2.8.3.-)

[Orthologs]
  itaconate CoA-transferase (ict-Y, K18288)

[Comment]
  also catalysing R02407
